SBML model, repository sybila/biodivine-boolean-models: Zerrouk2023 - Large scale computational modeling of the M1 synovial macrophage in rheumatoid arthritis (part 2 of 3)

Publication: PMID 38272919

Created by CaSQ 1.3.0

- IL23R/IL12RB1/IL23_complex: level 1 if csa69 = 1 and sa333 = 1; otherwise 0
   inputs: IL23R/IL12RB1_complex (activates), IL23_M1 macrophage : Extracellular Space (activates)
   PMID 16622035
- IL12RB/IL12_complex: level 1 if sa96 = 1 and csa80 = 1; otherwise 0
   inputs: IL12_M1 macrophage : Extracellular Space (activates), IL12RB_complex (activates)
- STAT1/STAT2/IRF9_complex: level 1 if (csa462 = 1 or csa460 = 1) and sa290 = 1 and sa292 = 1 and sa293 = 1; otherwise 0
   inputs: STAT2 (activates), STAT1 (activates), IRF9 (activates), JAK1/TYK2_complex (activates), JAK2/TYK2_complex (activates)
   PMID 23063572
   Reference hsa04630+6773
- STAT1/STAT1_complex: level 1 if sa292 = 1; otherwise 0
   inputs: STAT1 (activates)
- SMAD2/SMAD4_complex: level 1 if sa350 = 1 and sa351 = 1; otherwise 0
   inputs: SMAD2_phosphorylated (activates), SMAD4 (activates)
   Reference hsa04350+4089
- IFNGR1/IFNGR2/IFNg_complex: level 1 if sa287 = 1 and csa64 = 1; otherwise 0
   inputs: IFNg_M1 macrophage : Extracellular Space (activates), IFNGR1/IFNGR2_complex (activates)
   Reference hsa04630+3459
- IL6/IL6R/IL6ST_complex: level 1 if sa16 = 1; otherwise 0
   inputs: IL6_M1 macrophage : Extracellular Space (activates)
- ACKR3/CXCL12_complex: level 1 if sa397 = 1; otherwise 0
   inputs: CXCL12_M1 macrophage : Extracellular Space (activates)
   PMID 18818421
- CCL2/CCR2_complex: level 1 if sa367 = 1; otherwise 0
   inputs: CCL2_M1 macrophage : Extracellular Space (activates)
   PMID 17896975
- CSF2RA/CSF2RB/CSF2_complex: level 1 if csa41 = 1 and sa226 = 1; otherwise 0
   inputs: CSF2RA/CSF2RB_complex (activates), CSF2_M1 macrophage : Extracellular Space (activates)
   br/>Reference hsa04060+1437
- p300/SP1_complex: level 1 if csa75 = 1; otherwise 0
   inputs: SMAD2/SMAD4_complex (activates)
   Reference hsa04350+6667
- NLRP3 INFLAMMASOME_complex: level 1 if sa422 = 1 and sa421 = 1 and sa423 = 1; otherwise 0
   inputs: NLRP3 (activates), Casp1 (activates), ASC (activates)
   PMID 31036962
- IFNAR1/IFNAR2/IFNa_complex: level 1 if sa273 = 1 and csa43 = 1; otherwise 0
   inputs: IFNa_M1 macrophage : Extracellular Space (activates), IFNAR1/IFNAR2_complex (activates)
   Reference hsa04151+3454
- C5a/C5aR1_complex: level 1 if sa18 = 1; otherwise 0
   inputs: c5a (activates)
- CXCR1/IL8_complex: level 1 if sa442 = 1 and sa441 = 1; otherwise 0
   inputs: IL8_M1 macrophage : Extracellular Space (activates), CXCR1 (activates)
   Reference hsa04060+3576
- CCL21/CCR7_complex: level 1 if sa2495 = 1; otherwise 0
   inputs: CCl21 (activates)
   Reference hsa04062+1236
- CXCL13/ACKR4_complex: level 1 if sa3717 = 1; otherwise 0
   inputs: CXCL13 (activates)
- IKK1/IKK2_complex: level 1 if sa2546 = 1 and sa2543 = 1; otherwise 0
   inputs: IKK1_phosphorylated (activates), IKK2_phosphorylated (activates)
- TNFSF11/TNFRSF11_complex: level 1 if sa2602 = 1; otherwise 0
   inputs: TNFSF11 (activates)
   Reference hsa04064+8792
- ITGB1/ITGA1/col4a_complex: level 1 if sa2636 = 1 and csa297 = 1 or sa3714 = 1 and csa297 = 1; otherwise 0
   inputs: col4a4 (activates), ITGB1/ITGA1_complex (activates), col4a5 (activates)
   Reference hsa04151+3688
- ACVR2A/ACVR2B/INHBA_complex: level 1 if sa334 = 1 and csa70 = 1; otherwise 0
   inputs: INHBA (activates), ACVR2A/ACVR2B_complex (activates)
   PMID 31416681
   Reference hsa04350+3624
- CXCL1/CXCR1_complex: level 1 if sa3188 = 1 and sa441 = 1; otherwise 0
   inputs: CXCL1_M1 macrophage : Extracellular Space (activates), CXCR1 (activates)
   Reference hsa04062+2919
- IFNE/IFNAR1/IFNAR2_complex: level 1 if sa3200 = 1 and csa43 = 1; otherwise 0
   inputs: IFNE (activates), IFNAR1/IFNAR2_complex (activates)
- TLR2/TLR6/biglycan_complex: level 1 if sa112 = 1 and csa14 = 1; otherwise 0
   inputs: biglycan_simple_molecule (activates), TLR2/TLR6_complex (activates)
- STAT5/CRKL_complex: level 1 if sa3360 = 1 and sa3362 = 1; otherwise 0
   inputs: CRKL_phosphorylated (activates), STAT5_phosphorylated (activates)
   PMID 9872990
- JAK1/TYK2_complex: level 1 if csa67 = 1 or csa44 = 1 or csa45 = 1 or csa378 = 1; otherwise 0
   inputs: IL23R/IL12RB1/IL23_complex (activates), IFNAR1/IFNAR2/IFNb_complex (activates), IFNAR1/IFNAR2/IFNa_complex (activates), IFNE/IFNAR1/IFNAR2_complex (activates)
   PMID 16622035
   Reference hsa04151+3716
- JAK1/JAK2_complex: level 1 if csa51 = 1; otherwise 0
   inputs: IFNGR1/IFNGR2/IFNg_complex (activates)
   PMID 26366410
- TRADD/TRAF2/RIP1_complex: level 1 if sa183 = 1 or sa22 = 1; otherwise 0
   inputs: cIAP1 (activates), TRADD (activates)
   Reference hsa04668+8717
- IL18_M1 macrophage : Extracellular Space: level 1 if sa2457 = 1; otherwise 0
   inputs: IL18_M1 macrophage : Secreted components (activates)
- p38 MAP KINASE_phosphorylated_M1 macrophage : nucleus: level 1 if sa24 = 1; otherwise 0
   inputs: p38 MAP KINASE_phosphorylated_M1 macrophage : Cytoplasm (activates)
   PMID 18006472
- NIK: level 1 if csa16 = 1 or csa4 = 1 or csa466 = 1; otherwise 0
   inputs: TRAF6/TAB1/TAB2/TAK1_complex (activates), TRADD/TRAF2/RIP1_complex (activates), TRAF2/TRAF6_complex (activates)
   PMID 9020361
   Reference hsa04064+9020
- MYD88: level 1 if csa21 = 1 or sa27 = 1 or csa6 = 1; otherwise 0
   inputs: IL1/IL1R_complex (activates), TLR5 (activates), IL18/IL18R1_complex (activates)
   PMID 12799462, PMID 15860593, PMID 24115947
   Reference hsa04062+7100 Reference hsa04620+51284 Reference hsa04620+54106
- MKK3_phosphorylated: level 1 if csa16 = 1 or csa3 = 1 or csa38 = 1 or sa189 = 1; otherwise 0
   inputs: TRAF6/TAB1/TAB2/TAK1_complex (activates), TRAF6/ECSIT/MEKK1/TAB1/TAB2/TAK1_complex (activates), TRAF2/RIP1/TRADD/TAK1/TAB1/TAB2_complex (activates), ASK1 (activates)
   PMID 11274345, PMID 31780630
   Reference hsa04620+6885
- IL15: level 1 if csa9 = 1 and sa54 = 1; otherwise 0
   inputs: RELA/NFKB1_complex_M1 macrophage : nucleus (activates), AP-1_phosphorylated (activates)
   PMID 12673201
   Reference hsa04668+3600
- IL6_M1 macrophage : Extracellular Space: level 1 if sa2447 = 1; otherwise 0
   inputs: IL6_M1 macrophage : Secreted components (activates)
- IL1B_M1 macrophage : Extracellular Space: level 1 if sa2461 = 1; otherwise 0
   inputs: IL1B_M1 macrophage : Secreted components (activates)
- TRADD: level 1 if csa39 = 1; otherwise 0
   inputs: TNF/TNFRSF1A_complex (activates)
   PMID 11821416
   Reference hsa04668+7132
- NFKBIA_phosphorylated: level 1 if (csa8 = 1 or csa26 = 1) and csa2 = 1; otherwise 0
   inputs: NFKBIA/RELA/NFKB1_complex (activates), IKK_complex (activates), IKKE/TBK1/TRAF3_complex (activates)
   PMID 16301742, PMID 12692549, PMID 27014261, PMID 17804627
   Reference hsa04620+4790
- p38 MAP KINASE_phosphorylated_M1 macrophage : Cytoplasm: level 1 if (sa12 = 1 or sa56 = 1 or csa40 = 1) and sa3837 = 0; otherwise 0
   inputs: MKK3_phosphorylated (activates), MKK6_phosphorylated (activates), C5a/C5aR1_complex (activates), DUSP1 (inhibits)
   PMID 10811125, PMID 15313431, PMID 11585703, PMID 12893778, PMID 12370187
   Reference hsa04620+5606
- TNF_M1 macrophage : Extracellular Space: level 1 if sa2456 = 1; otherwise 0
   inputs: TNF_M1 macrophage : Secreted components (activates)
- IRAK4_phosphorylated: level 1 if sa9 = 1 or csa12 = 1 or csa5 = 1 or csa20 = 1; otherwise 0
   inputs: MYD88 (activates), MYD88/TIRAP/TOLLIP_complex (activates), TLR7/TLR8/ssRNA_complex (activates), TLR9/DNA_complex (activates)
   PMID 25201411, PMID 20400509
   Reference hsa04620+4620 Reference hsa04620+54472 Reference hsa04024+5594 Reference hsa04620+51284
- TRAF6_ubiquitinated: level 1 if sa10 = 1 and csa35 = 1 and sa33 = 0; otherwise 0
   inputs: TRAF6 (activates), PP4 (inhibits), UEV1A/UBC13_complex (activates)
   PMID 29950522, PMID 18634786
- TAB2_phosphorylated: level 1 if csa33 = 1; otherwise 0
   inputs: IRAK1/IRAK4_complex (activates)
   PMID 11518704
- TPL2: level 1 if csa17 = 1 and csa8 = 1; otherwise 0
   inputs: NFKB1/TPL2_complex (activates), IKK_complex (activates)
   PMID 12667451
   Reference hsa04620+1326
- NFKB1: level 1 if csa17 = 1 and csa8 = 1; otherwise 0
   inputs: NFKB1/TPL2_complex (activates), IKK_complex (activates)
   PMID 12667451
   Reference hsa04620+1326
- MEK1_phosphorylated: level 1 if sa44 = 1 or sa129 = 1; otherwise 0
   inputs: TPL2 (activates), RAF1 (activates)
   Reference hsa04620+5604
- MEK2_phosphorylated: level 1 if sa44 = 1 or sa129 = 1; otherwise 0
   inputs: TPL2 (activates), RAF1 (activates)
   Reference hsa04620+5605 Reference hsa04151+5894
- ERK1_phosphorylated_M1 macrophage : Cytoplasm: level 1 if sa47 = 1 or sa49 = 1 or csa40 = 1 or csa88 = 1; otherwise 0
   inputs: MEK1_phosphorylated (activates), MEK2_phosphorylated (activates), C5a/C5aR1_complex (activates), GNB/GNG/GNAI3_complex (activates)
   PMID 15313431, PMID 10683440, PMID 26991409, PMID 24396730
   Reference hsa04620+5594
- AP-1: level 1 if sa408 = 1 and sa409 = 1; otherwise 0
   inputs: c-FOS_M1 macrophage : nucleus (activates), c-JUN_phosphorylated_M1 macrophage : nucleus (activates)
- AP-1_phosphorylated: level 1 if (sa2 = 1 or sa63 = 1 or sa180 = 1) and sa53 = 1; otherwise 0
   inputs: AP-1 (activates), p38 MAP KINASE_phosphorylated_M1 macrophage : nucleus (activates), JNK1_phosphorylated_M1 macrophage : nucleus (activates), ERK1_phosphorylated_M1 macrophage : nucleus (activates)
- MKK6_phosphorylated: level 1 if csa3 = 1 or csa16 = 1 or csa38 = 1 or sa189 = 1; otherwise 0
   inputs: TRAF6/ECSIT/MEKK1/TAB1/TAB2/TAK1_complex (activates), TRAF6/TAB1/TAB2/TAK1_complex (activates), TRAF2/RIP1/TRADD/TAK1/TAB1/TAB2_complex (activates), ASK1 (activates)
   PMID 31780630
   Reference hsa04620+5608
- MKK4_phosphorylated: level 1 if csa16 = 1 or csa38 = 1 or sa189 = 1 or sa42 = 1; otherwise 0
   inputs: TRAF6/TAB1/TAB2/TAK1_complex (activates), TRAF2/RIP1/TRADD/TAK1/TAB1/TAB2_complex (activates), ASK1 (activates), MEKK1 (activates)
   PMID 19351724, PMID 12456688
   Reference hsa04620+6885
- MKK7_phosphorylated: level 1 if csa3 = 1 or csa16 = 1 or csa38 = 1 or sa189 = 1; otherwise 0
   inputs: TRAF6/ECSIT/MEKK1/TAB1/TAB2/TAK1_complex (activates), TRAF6/TAB1/TAB2/TAK1_complex (activates), TRAF2/RIP1/TRADD/TAK1/TAB1/TAB2_complex (activates), ASK1 (activates)
   PMID 19351724
   Reference hsa04620+6885
- JNK1_phosphorylated_M1 macrophage : Cytoplasm: level 1 if sa60 = 1 or sa58 = 1 or sa189 = 1 or sa119 = 1; otherwise 0
   inputs: MKK7_phosphorylated (activates), MKK4_phosphorylated (activates), ASK1 (activates), Rac1 (activates)
   PMID 12893778, PMID 19671746
   Reference hsa04620+5599 Reference hsa04210+4217
- JNK1_phosphorylated_M1 macrophage : nucleus: level 1 if sa62 = 1; otherwise 0
   inputs: JNK1_phosphorylated_M1 macrophage : Cytoplasm (activates)
- TNFA_rna: level 1 if csa9 = 1 and sa54 = 1 and sa3 = 1 and sa192 = 1; otherwise 0
   inputs: RELA/NFKB1_complex_M1 macrophage : nucleus (activates), AP-1_phosphorylated (activates), MK2_phosphorylated (activates), NFAT5 (activates)
   PMID 30850014, PMID 15557189, PMID 7929820, PMID 16027109, PMID 27413250
   Reference hsa04064+7124 Reference hsa04620+7124 Reference hsa04668+K03156 Reference hsa04620+7189 Reference hsa04620+3663
- Bcl2_rna: level 1 if csa9 = 1 and csa49 = 1 and csa54 = 1 and csa405 = 1; otherwise 0
   inputs: RELA/NFKB1_complex_M1 macrophage : nucleus (activates), STAT1/STAT2/IRF9_complex (activates), STAT1/STAT1_complex (activates), STAT5/CRKL_complex (activates)
   PMID 29728695
   Reference hsa04064+596 Reference hsa04630+596
- XIAP: level 1 if csa9 = 1; otherwise 0
   inputs: RELA/NFKB1_complex_M1 macrophage : nucleus (activates)
   Reference hsa04064+331
- cFLIP: level 1 if csa9 = 1; otherwise 0
   inputs: RELA/NFKB1_complex_M1 macrophage : nucleus (activates)
   Reference hsa04064+8837
- IL12_M1 macrophage : Extracellular Space: level 1 if sa2446 = 1; otherwise 0
   inputs: IL12_M1 macrophage : Secreted components (activates)
- COX2_rna: level 1 if csa9 = 1 and sa192 = 1; otherwise 0
   inputs: RELA/NFKB1_complex_M1 macrophage : nucleus (activates), NFAT5 (activates)
   PMID 22312110
   Reference hsa04064+5743
- CXCL1_M1 macrophage : Secreted components: level 1 if csa9 = 1 and sa54 = 1; otherwise 0
   inputs: RELA/NFKB1_complex_M1 macrophage : nucleus (activates), AP-1_phosphorylated (activates)
   Reference hsa04064+2919 Reference hsa04668+2919
- CCL3: level 1 if csa9 = 1 and sa54 = 1 and sa115 = 1; otherwise 0
   inputs: RELA/NFKB1_complex_M1 macrophage : nucleus (activates), AP-1_phosphorylated (activates), IRF5_ubiquitinated (activates)
- TNFAIP3_rna: level 1 if csa9 = 1 and sa54 = 1; otherwise 0
   inputs: RELA/NFKB1_complex_M1 macrophage : nucleus (activates), AP-1_phosphorylated (activates)
   Reference hsa04064+7128 Reference hsa04668+K11859
- IRF5_ubiquitinated: level 1 if csa11 = 1; otherwise 0
   inputs: TRAF6/IRAK1/IRAK4_complex (activates)
   PMID 18824541, PMID 18824541
   Reference hsa04620+7189
- Rac1: level 1 if (csa28 = 1 or csa23 = 1) and sa3266 = 0; otherwise 0
   inputs: TLR1/TLR2/biglycan_complex (activates), TLR2/TLR6/biglycan_complex (activates), RHOA (inhibits)
   PMID 17604107
   Reference hsa04620+7096 Reference hsa04620+10333
- PI3K: level 1 if (sa119 = 1 or sa32 = 1 or csa40 = 1 or csa42 = 1 or sa297 = 1 or sa2649 = 1 or sa3313 = 1 or csa458 = 1 or sa3818 = 1 or csa462 = 1 or sa444 = 1) and sa3836 = 0; otherwise 0
   inputs: Rac1 (activates), TRAF6_ubiquitinated (activates), C5a/C5aR1_complex (activates), CSF2RA/CSF2RB/CSF2_complex (activates), HRAS (activates), PTK2 (activates), PIK3AP1_phosphorylated (activates), CD40LG/ITGB1/ITGA1_complex (activates), JAK2 (activates), JAK1/TYK2_complex (activates), Src (activates), INPP5A (inhibits)
   PMID 29729098, PMID 27014261, PMID 29710512, PMID 20173116, PMID 11289110, PMID 31547193
   Reference hsa04620+5879 Reference hsa04666+6850 Reference hsa04666+9846 Reference hsa04666+3635 Reference hsa04151+3716 Reference hsa04151+3716
- AKT1: level 1 if sa121 = 1; otherwise 0
   inputs: PI3K (activates)
   Reference hsa04620+5290
- CASP9: level 1 if sa259 = 1 and sa123 = 0 and sa88 = 0; otherwise 0
   inputs: AKT1 (inhibits), XIAP (inhibits), BAX (activates)
   Reference hsa04151+207 Reference hsa04210+331
- RAF1: level 1 if sa297 = 1 and sa123 = 0; otherwise 0
   inputs: AKT1 (inhibits), HRAS (activates)
   PMID 1437148
   Reference hsa04151+207 Reference hsa04666+5580
- TRAM1: level 1 if csa18 = 1; otherwise 0
   inputs: TLR4/Md2/CD14/fibrinogen_complex (activates)
   Reference hsa04620+7099
- TRAF3: level 1 if csa76 = 1; otherwise 0
   inputs: TRAM1/TRIF_complex (activates)
   PMID 21660053
   Reference hsa04620+148022
- IRF3_phosphorylated: level 1 if csa26 = 1 or csa8 = 1; otherwise 0
   inputs: IKKE/TBK1/TRAF3_complex (activates), IKK_complex (activates)
   Reference hsa04620+9641
- IRF7: level 1 if csa26 = 1 or csa8 = 1 or sa152 = 1; otherwise 0
   inputs: IKKE/TBK1/TRAF3_complex (activates), IKK_complex (activates), OPN (activates)
   Reference hsa04620+9641 Reference hsa04620+1147 Reference hsa04620+6696
- CXCL10: level 1 if sa139 = 1 and csa9 = 1 and sa54 = 1; otherwise 0
   inputs: IRF3_phosphorylated (activates), RELA/NFKB1_complex_M1 macrophage : nucleus (activates), AP-1_phosphorylated (activates)
   Reference hsa04620+3627 Reference hsa04668+3627
- CXCL11: level 1 if sa139 = 1; otherwise 0
   inputs: IRF3_phosphorylated (activates)
   Reference hsa04620+6373
- CXCL9: level 1 if sa139 = 1; otherwise 0
   inputs: IRF3_phosphorylated (activates)
   Reference hsa04620+4283
- CD40: level 1 if sa139 = 1; otherwise 0
   inputs: IRF3_phosphorylated (activates)
   Reference hsa04620+958
- CD80: level 1 if sa139 = 1; otherwise 0
   inputs: IRF3_phosphorylated (activates)
   Reference hsa04620+941
- CD86: level 1 if sa139 = 1; otherwise 0
   inputs: IRF3_phosphorylated (activates)
   Reference hsa04620+943
- TRIF: level 1 if csa36 = 1; otherwise 0
   inputs: TLR3/dsRNA_complex (activates)
   Reference hsa04620+7098
- ERK1_phosphorylated_M1 macrophage : nucleus: level 1 if sa52 = 1; otherwise 0
   inputs: ERK1_phosphorylated_M1 macrophage : Cytoplasm (activates)
   PMID 30857244
- cFLIP_ubiquitinated: level 1 if sa92 = 1 and sa187 = 1; otherwise 0
   inputs: cFLIP (activates), ITCH_phosphorylated (activates)
   Reference hsa04668+83737
- ITCH_phosphorylated: level 1 if sa62 = 1; otherwise 0
   inputs: JNK1_phosphorylated_M1 macrophage : Cytoplasm (activates)
   Reference hsa04668+5599
- ASK1: level 1 if csa4 = 1 or sa428 = 1; otherwise 0
   inputs: TRADD/TRAF2/RIP1_complex (activates), DAXX (activates)
   PMID 10688666
   Reference hsa04210+1616
- NFAT5: level 1 if sa52 = 1 or sa24 = 1; otherwise 0
   inputs: ERK1_phosphorylated_M1 macrophage : Cytoplasm (activates), p38 MAP KINASE_phosphorylated_M1 macrophage : Cytoplasm (activates)
   PMID 26788461
- CCL5: level 1 if sa54 = 1 and csa9 = 1 and sa115 = 1; otherwise 0
   inputs: AP-1_phosphorylated (activates), RELA/NFKB1_complex_M1 macrophage : nucleus (activates), IRF5_ubiquitinated (activates)
   Reference hsa04668+6352
- JAG1: level 1 if sa54 = 1 and csa9 = 1; otherwise 0
   inputs: AP-1_phosphorylated (activates), RELA/NFKB1_complex_M1 macrophage : nucleus (activates)
   Reference hsa04668+182
- BCL3_rna: level 1 if sa54 = 1 and csa9 = 1 and csa66 = 1; otherwise 0
   inputs: AP-1_phosphorylated (activates), RELA/NFKB1_complex_M1 macrophage : nucleus (activates), STAT3/STAT3_complex (activates)
   PMID 12673894
   Reference hsa04668+602
- MMP9: level 1 if sa54 = 1 and csa9 = 1; otherwise 0
   inputs: AP-1_phosphorylated (activates), RELA/NFKB1_complex_M1 macrophage : nucleus (activates)
   Reference hsa04668+4318
- MMP14: level 1 if sa54 = 1 and csa9 = 1; otherwise 0
   inputs: AP-1_phosphorylated (activates), RELA/NFKB1_complex_M1 macrophage : nucleus (activates)
   Reference hsa04668+4323
- Vegfc_rna: level 1 if sa54 = 1 and csa9 = 1 and sa192 = 1 and csa66 = 1 and csa89 = 1; otherwise 0
   inputs: AP-1_phosphorylated (activates), RELA/NFKB1_complex_M1 macrophage : nucleus (activates), NFAT5 (activates), STAT3/STAT3_complex (activates), HIF1_complex (activates)
   PMID 27520842, PMID 16007214, PMID 24099156
   Reference hsa04668+7424
- CSF2_M1 macrophage : Extracellular Space: level 1 if sa2455 = 1; otherwise 0
   inputs: CSF2_M1 macrophage : Secreted components (activates)
- NOS2: level 1 if sa192 = 1; otherwise 0
   inputs: NFAT5 (activates)
- NOS2_phosphorylated: level 1 if sa228 = 1 and sa123 = 1; otherwise 0
   inputs: NOS2 (activates), AKT1 (activates)
- BCL2_M1 macrophage :Mitochondria membrane: level 1 if sa83 = 1; otherwise 0
   inputs: Bcl2_rna (activates)
- BCL2_M1 macrophage :Mitochondria membrane_active: level 1 if sa231 = 1 and sa233 = 0 and sa286 = 0; otherwise 0
   inputs: BCL2_M1 macrophage :Mitochondria membrane (activates), BAD (inhibits), Bim (inhibits)
   Reference hsa04151+572 Reference hsa04151+6256 Reference hsa04210+10018
- FADD: level 1 if csa12 = 1 or csa91 = 1; otherwise 0
   inputs: MYD88/TIRAP/TOLLIP_complex (activates), FASL/FAS_complex (activates)
   Reference hsa04620+4615 Reference hsa04210+355
- CASP8: level 1 if sa235 = 1 and sa92 = 0; otherwise 0
   inputs: FADD (activates), cFLIP (inhibits)
   Reference hsa04620+8772
- CASP3: level 1 if sa237 = 1; otherwise 0
   inputs: CASP8 (activates)
   Reference hsa04620+841 Reference hsa04210+331
- CASP7: level 1 if sa237 = 1; otherwise 0
   inputs: CASP8 (activates)
   Reference hsa04620+841 Reference hsa04210+331
- TRAF1_rna: level 1 if csa9 = 1 and sa192 = 1; otherwise 0
   inputs: RELA/NFKB1_complex_M1 macrophage : nucleus (activates), NFAT5 (activates)
   PMID 22312110
   Reference hsa04064+7185
- CCL4: level 1 if csa9 = 1; otherwise 0
   inputs: RELA/NFKB1_complex_M1 macrophage : nucleus (activates)
   Reference hsa04064+6351
- MMP3: level 1 if sa54 = 1 and csa9 = 1; otherwise 0
   inputs: AP-1_phosphorylated (activates), RELA/NFKB1_complex_M1 macrophage : nucleus (activates)
   Reference hsa04668+4314
- CCL20: level 1 if csa9 = 1 and sa54 = 1; otherwise 0
   inputs: RELA/NFKB1_complex_M1 macrophage : nucleus (activates), AP-1_phosphorylated (activates)
   Reference hsa04668+6364
- BAX: level 1 if sa232 = 0 and sa282 = 0; otherwise 0
   inputs: BCL2_M1 macrophage :Mitochondria membrane_active (inhibits), BCL2L1_M1 macrophage :Mitochondria_active (inhibits)
   Reference hsa04210+581
- apoptosis_M1_macrophage_phenotype: level 1 if (sa237 = 1 or sa239 = 1 or sa241 = 1 or sa280 = 1 or sa286 = 1 or sa2456 = 1 or sa2451 = 1 or csa90 = 1 or csa73 = 1) and sa285 = 0 and sa300 = 0 and sa232 = 0 and sa282 = 0; otherwise 0
   inputs: CASP8 (activates), CASP3 (activates), CASP7 (activates), p53_phosphorylated (activates), Mcl1_rna (inhibits), Bim (activates), TNF_M1 macrophage : Secreted components (activates), p21_rna (inhibits), FASL_M1 macrophage : Secreted components (activates), BCL2_M1 macrophage :Mitochondria membrane_active (inhibits), BCL2L1_M1 macrophage :Mitochondria_active (inhibits), NLRP3 INFLAMMASOME_complex (activates), p300/SP1_complex (activates)